Epidemic keratoconjunctivitis
KEGG disease H01320
Category: Viral infectious disease

Epidemic keratoconjunctivitis (EKC) is a highly contagious and severe form of eye disease caused by human adenoviruses (HAdVs). There are two well-defined adenoviral keratoconjunctivitis clinical syndromes: EKC and pharyngoconjunctival fever (PCF), which are caused by different HAdV serotypes. HAdV-8, HAdV-19, and HAdV-37 are common causative agents of EKC. In addition to these above-mentioned types, HAdV-3, HAdV-4, HAdV-7, HAdV-9, HAdV-15, HAdV-53, and HAdV-54 have also been identified as causative agents of EKC. However, HAV-8 is responsible for the highest number of EKC cases worldwide and is associated with severe clinical manifestations. EKC patients may complain about influenza-like symptoms, including fever, malaise, respiratory symptoms, nausea, vomiting, diarrhea, and myalgia. The incubation period is 2-14 days, and the person may remain infectious for 10-14 days after the onset of the symptoms. Symptoms tend to last for 7-21 days.

Pathogens:
  Human mastadenovirus B
  Human mastadenovirus D
  Human mastadenovirus E
  Human adenovirus 8, 19, 37

Parent group:
  Adenovirus infection

Classification:
  Human diseases in ICD-11 classification > 01 Certain infectious or parasitic diseases > Certain other viral diseases > 1D84  Viral conjunctivitis
  Genome-based classification of infectious diseases > Viral infections > Infections caused by dsDNA viruses
  Infectious diseases by law in Japan [br08406.html]

Cross-references:
  ICD-11: 1D84.0
  MeSH: D007639

References:
  Adhikary AK and Banik U. Human adenovirus type 8: the major agent of epidemic keratoconjunctivitis (EKC). J Clin Virol 61:477-86 (2014) doi:10.1016/j.jcv.2014.10.015
  Ghebremedhin B. Human adenovirus: Viral pathogen with increasing importance. Eur J Microbiol Immunol (Bp) 4:26-33 (2014) doi:10.1556/EuJMI.4.2014.1.2
